MNXR169007: reaction in the MetaNetX namespace

Reaction: 2 Fe(II)-[cytochrome b5] + 5alpha-cholesta-7,24-dien-3beta-ol + O2 = 2 Fe(III)-[cytochrome b5] + 7-dehydrodesmosterol + 2 H2O
Not balanced or not checked.
Compounds:
- Fe(II)-[cytochrome b5] (MNXM1090125; rheaG:10438)
- 5alpha-cholesta-7,24-dien-3beta-ol (MNXM730468; chebi:16290), C27H44O, charge 0, SMILES CC(C)=CCC[C@@H](C)[C@H]1CC[C@H]2C3=CC[C@H]4C[C@@H](O)CC[C@]4(C)[C@H]3CC[C@]12C
- O2 (MNXM735438; chebi:15379), O2, charge 0, SMILES O=O
- Fe(III)-[cytochrome b5] (MNXM1090126; rheaG:10439)
- 7-dehydrodesmosterol (MNXM941; chebi:27910), C27H42O, charge 0, SMILES CC(C)=CCC[C@@H](C)[C@H]1CC[C@H]2C3=CC=C4C[C@@H](O)CC[C@]4(C)[C@H]3CC[C@]12C
- H2O (WATER; mnx:WATER), H2O, charge 0, SMILES [H]O[H]

The same reaction in each source database:
- Rhea 47184: 5alpha-cholesta-7,24-dien-3beta-ol + 2 Fe(II)-[cytochrome b5] + O2 + 2 H(+) = 7-dehydrodesmosterol + 2 Fe(III)-[cytochrome b5] + 2 H2O
